Isoprenoid and amino acid biosynthetic pathways
Evolutionary diversification and characterization of the eubacterial gene family encoding DXR type II, an alternative isoprenoid biosynthetic enzyme. Lorenzo Carretero-Paulet, et al. BMC Evol Biol. 2013;13:180-180. PMC3847144, F1

Isoprenoid and amino acid biosynthetic pathways. A) Pathways for the biosynthesis of isoprenoid precursors. On the left, MVA pathway is represented. Enzymes are indicated in bold: AACT, acetoacetyl-CoA thiolase; HMGS, HMG-CoA synthase; HMGR, HMG-CoA reductase; MVK, mevalonate kinase; PMVK, 5-phosphomevalonate kinase; DPMD, 5-diphosphomevalonate decarboxylase; IDI, IPP/DMAPP isomerase. On the right, MEP pathway steps are described: GAP, D-glyceraldehyde 3-phosphate; DXP, 1-deoxy-D-xylulose 5-phosphate; MEP, 2-C-methyl-D-erythritol 4-phosphate; CDP-ME,4-diphosphocytidyl-2-C-methyl-D-erythritol; MEcPP, 2-C-methyl-D-erythritol 2,4-cyclodiphosphate; HMBPP, 4-hydroxy-3-methylbut-2-enyl diphosphate; IPP, isopentenyl diphosphate; DMAPP, dimethylallyl diphosphate. Enzymes are indicated in bold: DXS, DXP synthase; DXR, DXP reductoisomerase; MCT, MEP cytidylyltransferase; CMK, CDPME kinase; MDS, ME-cPP synthase; HDS, HMBPP synthase; HDR, HMBPP reductase; IDI, IPP isomerase. B) Amino acid biosynthesis. The common pathway (CP) is highlighted in black and enzymes indicated in bold: AK, aspartokinase; ASDH, aspartate semialdehyde dehydrogenase; HD, homoserine dehydrogenase. Solid arrows indicate single catalytic steps and dashed arrows mark multiple steps.

Automatic matches of the figure's words to Homo sapiens gene names (unchecked): MVK, MVP, KLHL27
